SLC24A3 (Homo sapiens): relations recorded in Comparative Toxicogenomics Database
Gene-to-gene relations here were derived automatically, often by joining two papers through a shared chemical. They need not mean that one gene acts on the other.

SLC24A3 has its expression controlled by NOG [PMID 27188386].
SLC24A3 is affected by 17beta-estradiol [PMID 19464262, 19484750, 19619570, 21185374]; 2,3,7,8-tetrachlorodibenzodioxine [PMID 19619570, 19770486, 27913140, 32109520]; 4,4'-sulfonyldiphenol [PMID 31601247]; 5-aza-2'-deoxycytidine [PMID 21095227]; Arsenic Trioxide [PMID 20458559]; Lactic Acid [PMID 30851411]; N-methyl-4-phenylpyridinium [PMID 24810058, 28801915]; S-(1,2-dichlorovinyl)-L-cysteine [PMID 35811015]; aflatoxin B1 [PMID 27153756]; all-trans-retinoic acid [PMID 33167477]; benzo[a]pyrene [PMID 19770486, 20064835, 21714911, 27901495]; bisphenol A [PMID 28505145, 31601247]; dorsomorphin [PMID 27188386]; entinostat [PMID 26272509, 27188386]; lead(0) [PMID 28903495]; lipopolysaccharide [PMID 35811015]; panobinostat [PMID 26272509, 27188386]; sodium arsenite [PMID 28589171]; sunitinib [PMID 31533062]; triclosan [PMID 30510588]; valproic acid [PMID 25979313, 26272509, 27188386].